Rotenone
Hypophthalmichthys molitrix, Comparative Toxicogenomics Database, MeSH D012402

Rotenone results in increased expression of mRNA:
- CAT, CYP1A, HIF1A, HSC70, SOD1, SOD2, UCP2 (PMID 22447502)
